The Na+-dependent Bicarbonate Transporter (SBT) Family (TC 2.A.83)

Transporter Classification Database family. Class 2: Electrochemical Potential-driven Transporters; subclass 2.A: Porters (uniporters, symporters, antiporters).

Cyanobacteria possess a Na+-dependent bicarbonate (HCO3-) uptake system that is induced when the CO2 concentration is low (Shibata et al., 2002). The protein that catalyzes uptake of HCO3- is SbtA (slr1512) of Synechocystis PCC 6803. It is 374 aas long and possesses 10 putative TMSs which probably arose by an intragenic duplication event where the primordial gene encoded a 5 TMS element. Inactivation of a homologue of NtpJ of Enterococcus hirae (TC #2.A.38.4.1) (slr1509), which appears to function with SbtA, prevents growth of the bacteria in the presence of high Na+ (>100 mM). This suggests that slr1509 is a Na+/H+ antiporter that in part generates the sodium motif force (smf) required for the uptake of HCO3- via the SbtA protein. Kim and Hong 2024 focused on recently identified modulatory signaling components that regulate the expression and activity of bicarbonate transporters.

There are two types of SbtA homologues in cyanobacteria, but all appear to function by a mechanism dependent on an NtpJ homologue (Shibata et al., 2002). SbtA and its homologues display a common topology of ten transmembrane segments (TMSs). These proved to have arisen by an intragenic duplication event from an ancestral gene encoding a five TMS protein product (von Rozycki et al., 2004). A region of SbtA shows sufficient similarity to 10 TMS ABC-type integral membrane transport proteins to suggest a common origin. Phylogenetic analyses of the SbtA family revealed two clusters of cyanobacterial homologues with all non-cyanobacterial family members outside of these two clusters. The tree topology suggests that SbtA family members display multiple transport functions (von Rozycki et al., 2004).

The transport reaction catalyzed by SbtA is:

HCO3- (out) + nNa+ (out) → HCO3- (in) + nNa+ (in)